Possible Homo sapiens genes, matched automatically to the figure's text: BDNF, GDNF, RET, NF1, PER1, PER2, HRAS, CLOCK, NPY, DRD3, PDYN

Caption: Moderate, but not excessive, alcohol consumption causes activation of intracellular signalling cascades that lead to the expression of genes encoding growth factors or neuropeptides. These signalling molecules have a protective role by promoting downstream cascades that prevent the dominance of the go pathway and the establishment of detrimental behavioural phenotypes. Moderate intake of alcohol increases the levels of brain-derived neurotrophic factor (Bdnf) mRNA. Binding of BDNF to tropomyosin-related kinase B (TRKB) activates extracellular signal-regulated kinase 1 and 2 (ERK1/2) signalling, thus promoting the expression of Drd3 (which encodes the dopamine D3 receptor) and Pdyn (which encodes preprodynorphin). Similarly, binding of glial cell line-derived neurotrophic factor (GDNF) to its receptors RET and GDNF family receptor α1 (GFRα1) results in the activation of ERK1/2 and the induction of the transcription of Gdnf. Activated protein kinase A (PKA) phosphorylates the transcription factor cyclic AMP response element (CRE)-binding protein (CREB). PKA-mediated phosphorylation of CREB results in the activation of the transcription machinery and in the induction of expression of genes, including neuropeptide Y (Npy). Activity of PKA is terminated by 3′,5′-cyclic nucleotide phosphodiesterase (PDE), which hydrolyses cAMP to 5′ AMP. Alcohol-induced inhibition of PDE activity enables the sustained activation of PKA. Activity of HRAS and KRAS is terminated by GTPase-activating proteins, including neurofibromin (NF1). Circadian locomoter output cycles protein kaput (CLOCK) drives the transcription of Per1 and Per2, which encode the period proteins. PER1 and PER2 suppress the transcription of Clock. The casein-kinases Iε and Iδ (CKIε/δ) phosphorylate PER1 and PER2, leading to the proteasomal degradation of these proteins. AC, adenylyl cyclase; MKK1, mitogen-activated protein kinase kinase 1.
Paper: Molecular mechanisms underlying alcohol-drinking behaviours. Dorit Ron, et al. Nat Rev Neurosci. ;17(9):576-591. PMC5131788, F2
Pathway figure: Molecular mechanisms underlying alcohol-drinking behaviours
